MNXR142592: ascorbate:acceptor oxidoreductase

Reaction: AH2 (MNXM1102421) + 2 Ascorbate radical (MNXM1106980) = A (MNXM35) + 2 L-ascorbate (MNXM727871)
Not balanced or not checked.
Compounds:
- AH2 (MNXM1102421; seedM:cpd11610)
- Ascorbate radical (MNXM1106980; seedM:cpd00766)
- A (MNXM35; chebi:13193), H4*, charge 0, SMILES [H][*]([H])([H])[H]
- L-ascorbate (MNXM727871; chebi:38290), C6H7O6, charge -1, SMILES O=C1O[C@H]([C@@H](O)CO)C([O-])=C1O
EC numbers: 1.14.-.-

The same reaction in each source database:
- ModelSEED rxn14195 (ascorbate:acceptor oxidoreductase; R00645): 2 L-Ascorbate + A = 2 Ascorbate radical + AH2
